Reaction: PMF [side 1] + Heme B located in the Cytochrome-b6/f complex, twice protonated [side 2] + Plastosemiquinone located at the stromal side of the Cytochrome-b6/f complex [side 2] = PMF [side 2] + Heme B located in the Cytochrome-b6/f complex, triply protonated [side 2] + Plastoquinol [side 2]
Not balanced or not checked. Transport between compartments.
Compounds:
- PMF (MNXM01; mnx:PMF), H, charge 1, SMILES [H+]
- Heme B located in the Cytochrome-b6/f complex, twice protonated (MNXM1093144; biggM:hemeB2p)
- Plastosemiquinone located at the stromal side of the Cytochrome-b6/f complex (MNXM1094030; biggM:pqhb6s)
- Heme B located in the Cytochrome-b6/f complex, triply protonated (MNXM1093145; biggM:hemeB3p)
- Plastoquinol (MNXM145595; biggM:pqh2)

The same reaction in each source database:
- BiGG: Heme B located in the Cytochrome-b6/f complex, triply protonated [y] + Plastoquinol [y] = H+ [cytosol] + Heme B located in the Cytochrome-b6/f complex, twice protonated [y] + Plastosemiquinone located at the stromal side of the Cytochrome-b6/f complex [y]
- BiGG: Plastoquinol [u] + Heme B located in the Cytochrome-b6/f complex, triply protonated [u] = H+ [cytosol] + Heme B located in the Cytochrome-b6/f complex, twice protonated [u] + Plastosemiquinone located at the stromal side of the Cytochrome-b6/f complex [u]

Names: Cytochrome b6/f complex periplasm; Cytochrome b6/f complex

Source identifiers: BiGG CBFCpf, BiGG CBFCuf
MetaNetX MNXR155062
